Other reactions (part 9 of 36)

ModelSEED model template for human. Each reaction is followed by the functional roles that bring it into a model.

O2 + Hexadecanol => H2O2 + Hexadecanal (rxn31905; gapfilling)
H2O + Manninotriose => beta D-Galactose + Melibiose (rxn32051; gapfilling)
NADPH + O2 + Lanosterol => NADP + Formate + 4 H+ + 4,4-Dimethyl-5alpha-cholesta-8,14,24-trien-3beta-ol (rxn32090; gapfilling)
2-methyl-6-phytyl-1,4-benzoquinone => delta-Tocopherol (rxn32158; gapfilling)
H2O + p-Coumaraldehyde <=> 2 H+ + Caffeyl aldehyde (rxn32188; gapfilling)
H2O + Paraxanthine => 2 H+ + 1,7-Dimethyluric acid (rxn32335; gapfilling)
NADP + H+ + Reduced flavodoxin <=> NADPH + Oxidized flavodoxin (rxn32427; gapfilling)
ATP + 2 H+ + Reduced flavodoxin <=> H2O + dATP + Oxidized flavodoxin (rxn32634; gapfilling)
H2O + 4-Hydroxy-3-polyprenylbenzoate <=> 2 H+ + 3-Polyprenyl-4,5-dihydroxybenzoate (rxn32955; gapfilling)
NADPH + UDP-glucose + H+ => H2O + NADP + UDP-L-rhamnose (rxn33085; gapfilling)
H2O + 1-Naphthol <=> 2 H+ + Naphthalene-1,4-diol (rxn33128; gapfilling)
N-acetyl-glucosamine-1-phosphate => N-Acetyl-D-glucosamine 6-phosphate (rxn33285; gapfilling)
Succinate <=> 2 H+ + Fumarate (rxn33444; gapfilling)
NADH + 0.5 O2 + ADP + Phosphate + 2 H+ => 2 H2O + ATP + NAD (rxn33680; gapfilling)
S-Adenosyl-L-methionine + 2-methyl-6-phytyl-1,4-benzoquinone => S-Adenosyl-homocysteine + H+ + 2,3-dimethyl-6-phytyl-1,4-benzoquinone (rxn33767; gapfilling)
ATP + Ribulose => ADP + H+ + L-ribulose-5-phosphate (rxn33868; gapfilling)
2 H2O + ATP => 2 PPi + AMP (rxn33892; gapfilling)
PPi + AMP => ATP + CoA (rxn33912; gapfilling)
H2O + S-Adenosyl-homocysteine <=> Adenosine + Homocysteine (rxn33978; gapfilling)
0.5 O2 + 2 GSH => H2O + Oxidized glutathione (rxn34003; gapfilling)
ATP + Mitocondrial Cytidine Diphosphate => ADP + CTP (rxn34036; gapfilling)
H2O + Deoxy-ADP + ThioS => ADP + ReThio (rxn34060; gapfilling)
ATP + Dexoxy-ADP => ADP + dATP (rxn34061; gapfilling)
H2O + Deoxy-GDP + ThioS => GDP + ReThio (rxn34065; gapfilling)
H2O + Formamide => NH3 + Formate (rxn34213; gapfilling)
Glycine_biomass => Glycine (rxn34277; gapfilling)
L-Valine_biomass => L-Valine (rxn34282; gapfilling)
2 H+ + 3-Chloroallyl aldehyde => trans-3-Chloro-2-propene-1-ol (rxn34308; gapfilling)
Dolichyl phosphate + G00148 => Dolichyl phosphate D-mannose + G00147 (rxn34312; gapfilling)
O2 + 2,3-Bis(4-hydroxyphenyl)-1,2-propanediol => 3 H+ + 4-Hydroxybenzoate + 4-Hydroxyphenacyl alcohol (rxn34319; gapfilling)
H2O + G09660 => Sulfate + G02632 (rxn34321; gapfilling)
NADPH + O2 + H+ + Cyclophosphamide anhydrous <=> H2O + NADP + 4-Hydroxycyclophosphamide (rxn34323; gapfilling)
Cyclophosphamide anhydrous <=> 2-Chloroethanal + 3-Dechloroethylifosfamide (rxn34324; gapfilling)
3 ATP + 2 NADPH + O2 + 2 H+ => 2 H2O + 2 NADP + 3 ADP + 3 Phosphate + 8 hv (rxn34325; gapfilling)
(nothing) => hv (rxn34326; gapfilling)
NADPH + 0.5 O2 + H+ => H2O + NADP + 4 hv (rxn34327; gapfilling)
2 ATP => 2 ADP + 2 Phosphate + 2 hv (rxn34329; gapfilling)
Ferricytochrome b5 <=> Ferrocytochrome b5 (rxn34344; gapfilling)
NADPH + 2 O2 + 2 H+ + 24-Methylenecycloartanol => 2 H2O + NADP + Formate + Cycloeucalenol (rxn34596; gapfilling)
H2O + L-Cystine <=> NH3 + Pyruvate + Thiocysteine (rxn34670; gapfilling)
O2 + Citalopram => Formate + H+ + Demethylcitalopram (rxn34676; gapfilling)
NADH + O2 + Citalopram <=> H2O + NAD + Citalopram N-oxide (rxn34677; gapfilling)
2 O2 + Lidocaine => 2 Formate + 2 H+ + Monoethylglycinexylidide (rxn34683; gapfilling)
H2O + 2 H+ + 2-Fluoro-3-ureidopropionic acid => CO2 + NH3 + alpha-Fluoro-beta-alanine (rxn34692; gapfilling)
H2O + beta-D-Fructose 2-phosphate <=> Phosphate + beta-D-Fructose (rxn34763; gapfilling)
H2O + Melitose => Melibiose + beta-D-Fructose (rxn34780; gapfilling)
coniferonyl-coa + Sulfoquinovosyldiacylglycerol (1-(11Z)-octadecenoyl,2-hexadecanoyl, 18:1(11Z)/16:0) => CoA + 2'-O-all-cis-5,9,12,15-octadecatetraenoyl-sulfoquinovosyldiacylglycerol (2'-18:4(5,9,12,15)/18:1(11Z)/16:0) (rxn35084; gapfilling)
coniferonyl-coa + Sulfoquinovosyldiacylglycerol (1-(9Z)-octadecenoyl,2-hexadecanoyl, 18:1(9Z)/16:0) => CoA + 2'-O-all-cis-5,9,12,15-octadecatetraenoyl-sulfoquinovosyldiacylglycerol (2'-18:4(5,9,12,15)/18:1(9Z)/16:0) (rxn35085; gapfilling)
pinolenyl-coa + Sulfoquinovosyldiacylglycerol (1-(11Z)-octadecenoyl,2-hexadecanoyl, 18:1(11Z)/16:0) => CoA + 2'-O-all-cis-5,9,12-octadecatrienoyl-sulfoquinovosyldiacylglycerol (2'-18:3(5,9,12)/18:1(11Z)/16:0) (rxn35086; gapfilling)
pinolenyl-coa + Sulfoquinovosyldiacylglycerol (1-(9Z)-octadecenoyl,2-hexadecanoyl, 18:1(9Z)/16:0) => CoA + 2'-O-all-cis-5,9,12-octadecatrienoyl-sulfoquinovosyldiacylglycerol (2'-18:3(5,9,12)/18:1(9Z)/16:0) (rxn35087; gapfilling)
1-Acyl-sn-glycero-3-phosphoethanolamine (18:2(9Z,12Z)) + pinolenyl-coa => CoA + phosphatidylethanolamine (18:2(9Z,12Z)/18:3(5Z,9Z,12Z)) (rxn35154; gapfilling)
H2O + 1-Acyl-sn-glycero-3-phosphoethanolamine (18:2(9Z,12Z)) => H+ + Glycerophosphoethanolamine + linoleic acid (all cis C18:2) n-6 (rxn35168; gapfilling)
PQQ (Pyrroloquinoline-quinone) oxidized form <=> PQQ (pyrroloquinoline-quinone) reduced form (rxn35236; gapfilling)
H2O + O2 + Histamine => NH3 + H2O2 + H+ + Imidazole acetaldehyde (rxn35251; gapfilling)
H2O + 2 ATP + CO2 + NH3 => 2 ADP + Phosphate + 3 H+ + Carbamoylphosphate (rxn35314; gapfilling)
3 H2O + 2 NAD + 4-Imidazolone-5-propanoate <=> 2 NADH + NH3 + Formate + 4-Oxoglutaramate (rxn35320; gapfilling)
NH3 + 5-10-Methenyltetrahydrofolate <=> 2 H+ + 5-Formiminotetrahydrofolate (rxn35344; gapfilling)
NADP + CoproporphyrinogenI <=> NADPH + 5 H+ + Coproporphyrin I (rxn35386; gapfilling)
6 NADP + CoproporphyrinogenIII <=> 6 NADPH + Coproporphyrin III (rxn35387; gapfilling)
Transferrin[Fe(II)]2 <=> Fe+2 + Apotransferrin (rxn35393; gapfilling)
Pyropheophorbide a + methyl formate => 3 H+ + Pheophorbide a (rxn35408; gapfilling)
NADPH + UroporphyrinogenI <=> NADP + 7 H+ + Uroporphyrin I (rxn35411; gapfilling)
H2O + H+ + Ureidoglycine => NH3 + Ureidoglycolate (rxn35446; gapfilling)
H2O + Metarhodopsin <=> 2 H+ + Retinal (rxn35461; gapfilling)
H2O + Retinol palmitate <=> H+ + Palmitate + 11-cis-Retinol (rxn35465; gapfilling)
H2O + O2 + PM => NH3 + H2O2 + Pyridoxal (rxn35556; gapfilling)
NAD + (S,S)-2,3-Butanediol <=> NADH + H+ + (R)-Acetoin (rxn35561; gapfilling)
(E)-geranyl phosphate => PPi + CPD-4893 (rxn35568; gapfilling)
(E)-geranyl phosphate => PPi + beta-Ocimene (rxn35569; gapfilling)
(E)-geranyl phosphate => PPi + (Z)-beta-ocimene (rxn35570; gapfilling)
PPi + (E)-geranyl phosphate => Isopentenyldiphosphate + DMAPP (rxn35574; gapfilling)
DL-Serine => NH3 + Pyruvate (rxn35580; gapfilling)
NADP + beta-D-arabinofuranose <=> NADPH + H+ + D-Arabinono-1,4-lactone (rxn35583; gapfilling)
NAD + beta-D-arabinofuranose <=> NADH + H+ + D-Arabinono-1,4-lactone (rxn35584; gapfilling)
NADP + alpha-D-arabinofuranose <=> NADPH + H+ + D-Arabinono-1,4-lactone (rxn35585; gapfilling)
NAD + alpha-D-arabinofuranose <=> NADH + H+ + D-Arabinono-1,4-lactone (rxn35586; gapfilling)
NADP + alpha-D-arabinopyranose <=> NADPH + H+ + D-Arabinono-1,4-lactone (rxn35587; gapfilling)
NAD + alpha-D-arabinopyranose <=> NADH + H+ + D-Arabinono-1,4-lactone (rxn35588; gapfilling)
NADP + beta-D-arabinopyranose <=> NADPH + H+ + D-Arabinono-1,4-lactone (rxn35589; gapfilling)
NAD + beta-D-arabinopyranose <=> NADH + H+ + D-Arabinono-1,4-lactone (rxn35590; gapfilling)
NAD + 1,5-Anhydro-D-mannitol <=> NADH + H+ + 1,5-Anhydro-D-fructose (rxn35591; gapfilling)
NADH + O2 + H+ + Flavaprenin => H2O + NAD + Leachianone G (rxn35615; gapfilling)
2 NADH + 2 O2 + 2 H+ + 5-Epiaristolochene => 2 H2O + 2 NAD + Capsidiol (rxn35618; gapfilling)
NADH + O2 + 2 H+ + Sarpagan-17-ol => H2O + NAD + Sarpagine (rxn35623; gapfilling)
NADH + O2 + H+ + Phenylacetone => H2O + NAD + benzylacetate (rxn35626; gapfilling)
2 NADP + (+)-Gallocatechin <=> 2 NADPH + 3 H+ + Ephdine (rxn35642; gapfilling)
2 NAD + (+)-Gallocatechin <=> 2 NADH + 3 H+ + Ephdine (rxn35643; gapfilling)
H2O + UDP-glucose + Evodin <=> UDP + 2 H+ + Glucosyl-limonin (rxn35666; gapfilling)
H2O + NADP + 2,4-Diaminopentanoate <=> NADPH + NH3 + H+ + 2-amino-4-ketopentanoate (rxn35674; gapfilling)
H2O + NAD + 2,4-Diaminopentanoate <=> NADH + NH3 + H+ + 2-amino-4-ketopentanoate (rxn35675; gapfilling)
H2O + Folate <=> L-Glutamate + Pteroic acid (rxn35677; gapfilling)
(S)-3-Hydroxybutyryl-CoA <=> 3-Hydroxybutanoyl-CoA (rxn35680; gapfilling)
NADP + 2-cis,6-trans-Farnesol <=> NADPH + H+ + 2-trans,6-trans-Farnesal (rxn35709; gapfilling)
NAD + 2-cis,6-trans-Farnesol <=> NADH + H+ + 2-trans,6-trans-Farnesal (rxn35710; gapfilling)
NADP + (2Z,6Z)-3,7,11-trimethyldodeca-2,6,10-trien-1-ol <=> NADPH + H+ + 2-trans,6-trans-Farnesal (rxn35728; gapfilling)
NAD + (2Z,6Z)-3,7,11-trimethyldodeca-2,6,10-trien-1-ol <=> NADH + H+ + 2-trans,6-trans-Farnesal (rxn35729; gapfilling)
NADP + (2E,6Z)-3,7,11-trimethyldodeca-2,6,10-trien-1-ol <=> NADPH + H+ + 2-trans,6-trans-Farnesal (rxn35730; gapfilling)
NAD + (2E,6Z)-3,7,11-trimethyldodeca-2,6,10-trien-1-ol <=> NADH + H+ + 2-trans,6-trans-Farnesal (rxn35731; gapfilling)
NADP + hexanol <=> NADPH + 3 H+ + 3-Hexenal (rxn35744; gapfilling)
NAD + hexanol <=> NADH + 3 H+ + 3-Hexenal (rxn35745; gapfilling)
NADP + trans-2-hexenol <=> NADPH + H+ + 3-Hexenal (rxn35746; gapfilling)
NAD + trans-2-hexenol <=> NADH + H+ + 3-Hexenal (rxn35747; gapfilling)
NADP + H+ + (-)-ipsdienol <=> NADPH + 4-isopropylcyclohexenecarbaldehyde (rxn35904; gapfilling)
NAD + H+ + (-)-ipsdienol <=> NADH + 4-isopropylcyclohexenecarbaldehyde (rxn35905; gapfilling)
NADP + H+ + (+)-ipsdienol <=> NADPH + 4-isopropylcyclohexenecarbaldehyde (rxn35906; gapfilling)
NAD + H+ + (+)-ipsdienol <=> NADH + 4-isopropylcyclohexenecarbaldehyde (rxn35907; gapfilling)
NADP + 1-Pentanol <=> NADPH + 3 H+ + (E)-2-penten-1-al (rxn35984; gapfilling)
NAD + 1-Pentanol <=> NADH + 3 H+ + (E)-2-penten-1-al (rxn35985; gapfilling)
NADP + 1-tetracosanol <=> NADPH + 3 H+ + (15Z)-tetracos-15-enal (rxn36010; gapfilling)
NAD + 1-tetracosanol <=> NADH + 3 H+ + (15Z)-tetracos-15-enal (rxn36011; gapfilling)
NADP + (S)-Propane-1,2-diol <=> NADPH + H+ + D-Lactaldehyde (rxn36052; gapfilling)
NAD + (S)-Propane-1,2-diol <=> NADH + H+ + D-Lactaldehyde (rxn36053; gapfilling)
NADP + Optal <=> NADPH + H+ + Propanal (rxn36075; gapfilling)
NADP + heptanol <=> NADPH + H+ + Heptanal (rxn36094; gapfilling)
NAD + heptanol <=> NADH + H+ + Heptanal (rxn36095; gapfilling)
NADP + 1-Dodecanol <=> NADPH + H+ + Dodecanal (rxn36099; gapfilling)
NAD + 1-Dodecanol <=> NADH + H+ + Dodecanal (rxn36100; gapfilling)
NADP + 1-dotriacontanol <=> NADPH + H+ + dotriacontanal (rxn36101; gapfilling)
NAD + 1-dotriacontanol <=> NADH + H+ + dotriacontanal (rxn36102; gapfilling)
NADP + 1-Hexacosanol <=> NADPH + H+ + hexacosanal (rxn36117; gapfilling)
NAD + 1-Hexacosanol <=> NADH + H+ + hexacosanal (rxn36118; gapfilling)
NADP + 1-Hexacosanol <=> NADPH + 3 H+ + 20-hexacosenal (rxn36119; gapfilling)
NAD + 1-Hexacosanol <=> NADH + 3 H+ + 20-hexacosenal (rxn36120; gapfilling)
NADP + 1-Hexacosanol <=> NADPH + 3 H+ + 5-hexacosenal (rxn36121; gapfilling)
NAD + 1-Hexacosanol <=> NADH + 3 H+ + 5-hexacosenal (rxn36122; gapfilling)
NADPH + 5 H+ + 17,20-hexacosadienal => NADP + 1-Hexacosanol (rxn36123; gapfilling)
NADH + 5 H+ + 17,20-hexacosadienal => NAD + 1-Hexacosanol (rxn36124; gapfilling)
NADP + Octacosanol <=> NADPH + H+ + octacosanal (rxn36125; gapfilling)
NAD + Octacosanol <=> NADH + H+ + octacosanal (rxn36126; gapfilling)
NADP + Octacosanol <=> NADPH + 3 H+ + 5-octacosenal (rxn36127; gapfilling)
NAD + Octacosanol <=> NADH + 3 H+ + 5-octacosenal (rxn36128; gapfilling)
NADP + Octacosanol <=> NADPH + 3 H+ + 19-octacosenal (rxn36129; gapfilling)
NAD + Octacosanol <=> NADH + 3 H+ + 19-octacosenal (rxn36130; gapfilling)
NADPH + 5 H+ + 19,22-octacosadienal => NADP + Octacosanol (rxn36131; gapfilling)
NADH + 5 H+ + 19,22-octacosadienal => NAD + Octacosanol (rxn36132; gapfilling)
NADPH + 5 H+ + 16,19-octacosadienal => NADP + Octacosanol (rxn36133; gapfilling)
NADH + 5 H+ + 16,19-octacosadienal => NAD + Octacosanol (rxn36134; gapfilling)
NADP + 1-tetracosanol <=> NADPH + H+ + tetracosanal (rxn36135; gapfilling)
NAD + 1-tetracosanol <=> NADH + H+ + tetracosanal (rxn36136; gapfilling)
NADP + 1-tetratriacontanol <=> NADPH + H+ + tetratriacontanal (rxn36139; gapfilling)
NAD + 1-tetratriacontanol <=> NADH + H+ + tetratriacontanal (rxn36140; gapfilling)
NADP + 5 H+ + (-)-ipsdienol <=> NADPH + Decanal (rxn36200; gapfilling)
NAD + 5 H+ + (-)-ipsdienol <=> NADH + Decanal (rxn36201; gapfilling)
NADP + 5 H+ + (+)-ipsdienol <=> NADPH + Decanal (rxn36202; gapfilling)
NAD + 5 H+ + (+)-ipsdienol <=> NADH + Decanal (rxn36203; gapfilling)
NADP + 1-Pentanol <=> NADPH + H+ + pentanal (rxn36312; gapfilling)
NAD + 1-Pentanol <=> NADH + H+ + pentanal (rxn36313; gapfilling)
NADP + hexanol <=> NADPH + H+ + hexanal (rxn36321; gapfilling)
NADP + H+ + trans-2-hexenol <=> NADPH + hexanal (rxn36322; gapfilling)
NAD + H+ + trans-2-hexenol <=> NADH + hexanal (rxn36323; gapfilling)
NADP + (S)-Propane-1,2-diol <=> NADPH + 3 H+ + 2-Oxopropanal (rxn36326; gapfilling)
NAD + (S)-Propane-1,2-diol <=> NADH + 3 H+ + 2-Oxopropanal (rxn36327; gapfilling)
H2O + NADP + 10 H+ + 4,9-dimethyldodeca-2,4,6,8,10-pentaene-1,12-dial <=> NADPH + 3-hydroxy myristic acid (rxn36477; gapfilling)
H2O + NAD + 10 H+ + 4,9-dimethyldodeca-2,4,6,8,10-pentaene-1,12-dial <=> NADH + 3-hydroxy myristic acid (rxn36478; gapfilling)
H2O + NADP + 4 H+ + (2E,4E,6E)-4-methylocta-2,4,6-trienedial <=> NADPH + 9-Oxononanoic acid (rxn36485; gapfilling)
H2O + NAD + 4 H+ + (2E,4E,6E)-4-methylocta-2,4,6-trienedial <=> NADH + 9-Oxononanoic acid (rxn36486; gapfilling)
H2O + NADP + 10 H+ + 4,9-dimethyldodeca-2,4,6,8,10-pentaene-1,12-dial <=> NADPH + 2S-Hydroxytetradecanoate (rxn36508; gapfilling)
H2O + NAD + 10 H+ + 4,9-dimethyldodeca-2,4,6,8,10-pentaene-1,12-dial <=> NADH + 2S-Hydroxytetradecanoate (rxn36509; gapfilling)
H2O + NADP + nonanal <=> NADPH + 2 H+ + Nonanoate (rxn36588; gapfilling)
H2O + NADP + 2 H+ + 3,6-Nonadienal => NADPH + Nonanoate (rxn36591; gapfilling)
H2O + NAD + 2 H+ + 3,6-Nonadienal => NADH + Nonanoate (rxn36592; gapfilling)
NADP + Choloyl-CoA <=> NADPH + H+ + 3-oxo-choloyl-CoA (rxn36657; gapfilling)
NAD + Choloyl-CoA <=> NADH + H+ + 3-oxo-choloyl-CoA (rxn36658; gapfilling)
ATP + D-Allose => ADP + H+ + D-Hexose 6-phosphate (rxn36734; gapfilling)
ATP + beta-D-fructopyranose => ADP + H+ + D-Hexose 6-phosphate (rxn36737; gapfilling)
ATP + D-Tagatose => ADP + H+ + D-Hexose 6-phosphate (rxn36740; gapfilling)
NADP + Imidazole lactate <=> NADPH + 2 H+ + Imidazole pyruvate (rxn36748; gapfilling)
ATP + beta-L-arabinopyranose => ADP + H+ + beta-L-Arabinose 1-phosphate (rxn36751; gapfilling)
O2 + 4 Resorcin <=> 2 H2O + 4 3-benzosemiquinone (rxn36754; gapfilling)
NADPH + H+ + 2-Hexaprenyl-6-methoxy-1,4-benzoquinone => NADP + 2-methoxy-6-all trans-hexaprenyl-2-methoxy-1,4-benzoquinol (rxn36781; gapfilling)
NADH + H+ + 2-Hexaprenyl-6-methoxy-1,4-benzoquinone => NAD + 2-methoxy-6-all trans-hexaprenyl-2-methoxy-1,4-benzoquinol (rxn36782; gapfilling)
NADPH + H+ + 2-decaprenyl-6-methoxy-1,4-benzoquinone => NADP + 2-methoxy-6-all trans-decaprenyl-2-methoxy-1,4-benzoquinol (rxn36788; gapfilling)
NADH + H+ + 2-decaprenyl-6-methoxy-1,4-benzoquinone => NAD + 2-methoxy-6-all trans-decaprenyl-2-methoxy-1,4-benzoquinol (rxn36789; gapfilling)
NADPH + H+ + 2-nonaprenyl-6-methoxy-1,4-benzoquinone => NADP + 2-methoxy-6-all trans-nonaprenyl-2-methoxy-1,4-benzoquinol (rxn36790; gapfilling)
NADH + H+ + 2-nonaprenyl-6-methoxy-1,4-benzoquinone => NAD + 2-methoxy-6-all trans-nonaprenyl-2-methoxy-1,4-benzoquinol (rxn36791; gapfilling)
NADPH + H+ + 2-nonaprenyl-3-methyl-6-methoxy-1,4-benzoquinone => NADP + 2-nonaprenyl-3-methyl-6-methoxy-1,4-benzoquinol (rxn36792; gapfilling)
NADH + H+ + 2-nonaprenyl-3-methyl-6-methoxy-1,4-benzoquinone => NAD + 2-nonaprenyl-3-methyl-6-methoxy-1,4-benzoquinol (rxn36793; gapfilling)
NADPH + MK-9(H2 => NADP + H+ + MKH2-9 (rxn36814; gapfilling)
NADH + MK-9(H2 => NAD + H+ + MKH2-9 (rxn36815; gapfilling)
NADPH + H+ + Decylubiquinone => NADP + Decylubiquinol (rxn36828; gapfilling)
NADH + H+ + Decylubiquinone => NAD + Decylubiquinol (rxn36829; gapfilling)
NADPH + Decylubiquinone => NADP + 3 H+ + ubiquinol-2 (rxn36830; gapfilling)
NADH + Decylubiquinone => NAD + 3 H+ + ubiquinol-2 (rxn36831; gapfilling)
NADPH + 5 H+ + ubiquinone-2 => NADP + Decylubiquinol (rxn36832; gapfilling)
NADH + 5 H+ + ubiquinone-2 => NAD + Decylubiquinol (rxn36833; gapfilling)
NADP + Geranylhy droquinone => NADPH + 5 H+ + 2-methyl-3-(3-methyl-2-butenyl)naphthoquinone (rxn36834; gapfilling)
NAD + Geranylhy droquinone => NADH + 5 H+ + 2-methyl-3-(3-methyl-2-butenyl)naphthoquinone (rxn36835; gapfilling)
NADPH + H+ + coenzyme-Q7 => NADP + ubiquinol(7) (rxn36838; gapfilling)
NADH + H+ + coenzyme-Q7 => NAD + ubiquinol(7) (rxn36839; gapfilling)
NADPH + H+ + ubiquinone-1 => NADP + ubiquinol(1) (rxn36842; gapfilling)
NADH + H+ + ubiquinone-1 => NAD + ubiquinol(1) (rxn36843; gapfilling)
NADPH + H+ + ubiquinone-2 => NADP + ubiquinol-2 (rxn36848; gapfilling)
NADH + H+ + ubiquinone-2 => NAD + ubiquinol-2 (rxn36850; gapfilling)
H2O + Phosphatidylglycerophosphate (dihexadec-9-enoyl, n-C16:1) <=> Phosphate + phosphatidylglycerol (dihexadec-9-enoyl, n-C16:1) (rxn36938; gapfilling)
NADPH + H+ + L-Sorbose 1P <=> NADP + D-glucitol 6-phosphate (rxn37014; gapfilling)
NADH + H+ + L-Sorbose 1P <=> NAD + D-glucitol 6-phosphate (rxn37015; gapfilling)
UDP-glucose + Phloretin <=> UDP + H+ + Phlorizin (rxn37075; gapfilling)
NADP + D-mannitol, 1-(dihydrogenphosphate) <=> NADPH + H+ + beta-D-Fructose 6-phosphate (rxn37081; gapfilling)
UDP-glucose + Indolebutyric acid <=> UDP + IBA-Glc (rxn37085; gapfilling)
NADH + H+ + L-Glycerose <=> NAD + Glycerol (rxn37092; gapfilling)
NADPH + O2 + 4-Nitrocatechol <=> H2O + NADP + Nitrite + Hydroxybenzoquinone (rxn37098; gapfilling)
NADH + O2 + 4-Nitrocatechol <=> H2O + NAD + Nitrite + Hydroxybenzoquinone (rxn37099; gapfilling)
NADPH + O2 + 2,3-Dehydro-UWM6 => 2 H2O + NADP + 8-methyltetraphene-1,5,6,11,12-pentol (rxn37100; gapfilling)
NADH + O2 + 2,3-Dehydro-UWM6 => 2 H2O + NAD + 8-methyltetraphene-1,5,6,11,12-pentol (rxn37101; gapfilling)
NADP + 3alpha-androstanediol <=> NADPH + H+ + Androstanolone (rxn37152; gapfilling)
NAD + 3alpha-androstanediol <=> NADH + H+ + Androstanolone (rxn37153; gapfilling)
UDP-glucose + 2-Naphthol <=> UDP + H+ + 2-naphthol glucoside (rxn37168; gapfilling)
UDP-glucose + 1-Naphthol <=> UDP + H+ + 1-naphthol glucoside (rxn37169; gapfilling)
NADP + dTDP-4-dehydro-2,6-dideoxy-alpha-D-allose <=> NADPH + H+ + dTDP 1-ester with (6R)-5,6-dihydro-4-hydroxy-6-methyl-5-oxo-2H-pyran (rxn37170; gapfilling)
NAD + dTDP-4-dehydro-2,6-dideoxy-alpha-D-allose <=> NADH + H+ + dTDP 1-ester with (6R)-5,6-dihydro-4-hydroxy-6-methyl-5-oxo-2H-pyran (rxn37171; gapfilling)
2 NADP + H+ + 3,3'-bipyridine-2,2',5,5',6,6'-hexol <=> 2 NADPH + Blue pigment (rxn37176; gapfilling)
2 NAD + H+ + 3,3'-bipyridine-2,2',5,5',6,6'-hexol <=> 2 NADH + Blue pigment (rxn37177; gapfilling)
NADP + furfuryl alcohol <=> NADPH + H+ + Furfural (rxn37178; gapfilling)
UDP-glucose + Paromamine <=> UDP + H+ + 6-O-Glc-paromamine (rxn37183; gapfilling)
3 NADPH + 3 O2 + 2 H+ + 4,4-Dimethyl-5alpha-cholest-7-en-3beta-ol => 4 H2O + 3 NADP + 3beta-Hydroxy-4beta-methyl-5alpha-cholest-7-ene-4alpha-carboxylate (rxn37184; gapfilling)
3 NADH + 3 O2 + 2 H+ + 4,4-Dimethyl-5alpha-cholest-7-en-3beta-ol => 4 H2O + 3 NAD + 3beta-Hydroxy-4beta-methyl-5alpha-cholest-7-ene-4alpha-carboxylate (rxn37185; gapfilling)
2 UDP-glucose + delphinidin 3-O-(6''-O-malonyl)-beta-glucoside <=> 2 UDP + 2 H+ + Ternatin C5 (rxn37188; gapfilling)
H2O + 6G,6-kestotetraose => 6G-kestotriose + beta-D-Fructose (rxn37234; gapfilling)
UDP-glucose + beta-D-fructopyranose <=> UDP + H+ + Sucrose (rxn37269; gapfilling)
UDP-glucose + Hesperetin <=> UDP + H+ + hesperitin-7-O-beta-D-glucoside (rxn37292; gapfilling)
UDP-glucose + Sulfuretin <=> UDP + H+ + sulfuretin 6-glucoside (rxn37346; gapfilling)
UDP-glucose + delphinidin 3-O-(6''-O-malonyl)-beta-glucoside <=> UDP + H+ + Delphinidin 3-O-(6''-O-malonyl)-beta-glucoside-3'-O-beta-glucoside (rxn37349; gapfilling)
UDP-glucose + delphinidin 3-O-glucosyl-5-O-caffeoylglucoside <=> UDP + H+ + delphinidin 3-O-glucosyl-5-O-caffeoylglucoside-3'-O-glucoside (rxn37350; gapfilling)
UDP-glucose + 6-Hydroxyflavone <=> UDP + H+ + 6-O-beta-D-glucosyl-6-hydroxyflavone (rxn37353; gapfilling)
UDP-glucose + 7-Hydroxyflavone <=> UDP + 7-O-beta-D-glucosyl-7-hydroxyflavone (rxn37354; gapfilling)
UDP-glucose + (3S)-3-Hydroxycyclocitral <=> UDP + H+ + Picrocrocin (rxn37360; gapfilling)
NADPH + O2 + H+ + Tryptamine => H2O + NADP + Serotonin (rxn37361; gapfilling)
NADH + O2 + H+ + Tryptamine => H2O + NAD + Serotonin (rxn37362; gapfilling)
NADP + alpha-L-arabinopyranose <=> NADPH + H+ + L-Arabinono-1,4-lactone (rxn37366; gapfilling)
NAD + alpha-L-arabinopyranose <=> NADH + H+ + L-Arabinono-1,4-lactone (rxn37367; gapfilling)
NADP + beta-L-arabinopyranose <=> NADPH + H+ + L-Arabinono-1,4-lactone (rxn37368; gapfilling)
NAD + beta-L-arabinopyranose <=> NADH + H+ + L-Arabinono-1,4-lactone (rxn37369; gapfilling)
NADPH + H+ + o-Hydroxylaminobenzoate => H2O + NADP + Anthranilate (rxn37373; gapfilling)
NADH + H+ + o-Hydroxylaminobenzoate => H2O + NAD + Anthranilate (rxn37374; gapfilling)
UDP-glucose + Gypsogenin <=> UDP + gypsogenin-28-beta-D-glucoside (rxn37392; gapfilling)
UDP-glucose + gypsogenate <=> UDP + gypsogenate-28-beta-D-glucoside (rxn37393; gapfilling)
UDP-glucose + 16-alpha-hydroxygypsogenate <=> UDP + 16-alpha--hydroxygypsogenic acid-28-beta-D-glucoside (rxn37394; gapfilling)
UDP-glucose + 2-beta,3-beta-Dihydroxyolean-12-ene-23,28-dioic acid <=> UDP + 23-Glc-medicagenic acid (rxn37395; gapfilling)
UDP-glucose + 2-beta,3-beta-Dihydroxyolean-12-ene-23,28-dioic acid <=> UDP + H+ + 28-Glc-medicagenic acid (rxn37396; gapfilling)
NADH + H+ + CDP-4-dehydro-3,6-dideoxy-D-glucose <=> NAD + CDPparatose (rxn37408; gapfilling)
UDP-glucose + 7-deoxyloganetate <=> UDP + H+ + 7-Deoxyloganate (rxn37411; gapfilling)
NADH + 2 H+ + hexanoyl-1,3,6,8-tetrahydroxy-anthraquinone <=> NAD + (1'S)-averantin (rxn37422; gapfilling)
2 NADPH + O2 + Chromium (VI) => 2 NADP + H2O2 + Chromium (III) (rxn37433; gapfilling)
2 NADH + O2 + Chromium (VI) => 2 NAD + H2O2 + Chromium (III) (rxn37434; gapfilling)
UDP-glucose + heptosyl-heptosyl-kdo2-lipidA <=> UDP + H+ + glucosyl-(heptosyl)2-Kdo2-lipid A (rxn37435; gapfilling)
NADP + O2 + trans-ABA alcohol => H2O + NADPH + 2-trans-ABA (rxn37459; gapfilling)
NAD + O2 + trans-ABA alcohol => H2O + NADH + 2-trans-ABA (rxn37460; gapfilling)
NADH + O2 + H+ + 14-Demethyllanosterol => H2O + NAD + 4alpha-hydroxymethyl-4beta-methyl-5alpha-cholesta-8,24-dien-3beta-ol (rxn37505; gapfilling)
NAD + Pyruvate-dehydrogenase-dihydrolipoate => NADH + H+ + Oxo-glutarate-dehydrogenase-lipoyl (rxn37575; gapfilling)
NADPH + H+ + 3-oxo-dihomo gamma-linolenoyl-CoA <=> NADP + 3-hydroxy-dihomo gamma-linolenoyl-CoA (rxn37625; gapfilling)
NADH + H+ + 3-oxo-dihomo gamma-linolenoyl-CoA <=> NAD + 3-hydroxy-dihomo gamma-linolenoyl-CoA (rxn37626; gapfilling)
NAD + Oxo-glutarate-dehydrogenase-DH-lipoyl <=> NADH + H+ + BCAA-dehydrogenase-lipoyl (rxn37654; gapfilling)
NAD + Pyruvate-dehydrogenase-dihydrolipoate => NADH + H+ + BCAA-dehydrogenase-lipoyl (rxn37655; gapfilling)
NAD + Oxo-glutarate-dehydrogenase-DH-lipoyl <=> NADH + H+ + Pyruvate-dehydrogenase-lipoate (rxn37656; gapfilling)
NADP + L-Lyxitol <=> NADPH + H+ + beta-D-Ribofuranose (rxn37662; gapfilling)
NAD + L-Lyxitol <=> NADH + H+ + beta-D-Ribofuranose (rxn37663; gapfilling)
NADP + Xylitol <=> NADPH + H+ + beta-D-Ribofuranose (rxn37664; gapfilling)
NAD + Xylitol <=> NADH + H+ + beta-D-Ribofuranose (rxn37665; gapfilling)
NAD-P-OR-NOP + Sugar-alcohols <=> H+ + Aldoses + NADH-P-OR-NOP (rxn37666; gapfilling)
NADPH + H+ + 3-oxo-eicosatrienoyl-CoA <=> NADP + 3-hydroxy-eicosatrienoyl-CoA (rxn37724; gapfilling)
NADH + H+ + 3-oxo-eicosatrienoyl-CoA <=> NAD + 3-hydroxy-eicosatrienoyl-CoA (rxn37725; gapfilling)
UDP + H+ + 3-O-beta-D-glucosyl-daphnetin => UDP-glucose + 7,8-Dihydroxy-2H-1-benzopyran-2-one (rxn37730; gapfilling)
O2 + Acceptor + carlactone <=> H+ + Donor-H2 + carlactone carboxylate (rxn37742; gapfilling)
4-hydroxy-2-nonenal-glutathione conjugate => GSH + 4-hydroxy-2-nonenal (rxn37744; gapfilling)
3 NADPH + 3 O2 + 2 H+ + 24,25-Dihydrolanosterol => 4 H2O + 3 NADP + Formate + 4,4-dimethyl-5-alpha-cholesta-8,14-dien-3-beta-ol (rxn37747; gapfilling)
3 O2 + 2 H+ + 14-Demethyllanosterol + 3 NADH-P-OR-NOP <=> 4 H2O + 4alpha-Methylzymosterol-4-carboxylate + 3 NAD-P-OR-NOP (rxn37757; gapfilling)
3 NADH + 3 O2 + 2 H+ + 14-Demethyllanosterol => 4 H2O + 3 NAD + 4alpha-Methylzymosterol-4-carboxylate (rxn37758; gapfilling)
O2 + 1-dotriacontanol => H2O2 + dotriacontanal (rxn37770; gapfilling)
O2 + 1-Hexacosanol => H2O2 + hexacosanal (rxn37771; gapfilling)
O2 + Octacosanol => H2O2 + octacosanal (rxn37772; gapfilling)
O2 + 1-tetracosanol => H2O2 + tetracosanal (rxn37773; gapfilling)
O2 + 1-tetratriacontanol => H2O2 + tetratriacontanal (rxn37774; gapfilling)
Co2+ + Precorrin 2 <=> 3 H+ + cobalt-dihydrosirohydrochlorin (rxn37794; gapfilling)
General-rRNA-Substrates <=> Pseudouridine-containing-rRNAs (rxn37812; gapfilling)
docosane => 1-docosanol (rxn37832; gapfilling)
2H-1-benzopyran-2-one, 6-(beta-D-glucopyranosyloxy)-7-hydroxy- => 1-eicosanol (rxn37833; gapfilling)
C18-n-Alkane => 1-octadecanol (rxn37835; gapfilling)
1-pentatriacontanol => n-pentatriacontane (rxn37836; gapfilling)
n-tetradecane => 1-tetradecanol (rxn37837; gapfilling)
n-triacontane => 1-Triacontanol (rxn37838; gapfilling)
23-hydroxytricosanoate => tricosanoate (rxn37841; gapfilling)
25-hydroxypentacosanoate => pentacosanoate (rxn37843; gapfilling)
UDP-galactose => UDP-glucose (rxn37863; gapfilling)
NAD + Dihydro-Lipoyl-Proteins <=> NADH + H+ + Lipoyl-Protein (rxn37894; gapfilling)
S-Adenosyl-L-methionine + DNA cytosine <=> S-Adenosyl-homocysteine + DNA-N4-Methylcytosine (rxn37908; gapfilling)
H2O + Glucosylated-Glucose-Acceptors <=> beta-D-Glucose + Non-Glucosylated-Glucose-Acceptors (rxn37970; gapfilling)
H+ + Octadecanal + Reduced-ferredoxins <=> CO + Heptadecane + Oxidized-ferredoxins (rxn38242; gapfilling)
Malonyl-CoA + Long-Chain-234-Saturated-acyl-CoAs <=> CoA + CO2 + Long-Chain-oxoacyl-CoAs (rxn38428; gapfilling)
NADP + Long-Chain-234-Saturated-acyl-CoAs <=> NADPH + H+ + Long-Chain-Trans-23-Dehydroacyl-CoA (rxn38433; gapfilling)
H+ + Presqualene diphosphate + NADH-P-OR-NOP <=> PPi + Supraene + NAD-P-OR-NOP (rxn38676; gapfilling)
NADP => ATP + NAD (rxn38695; gapfilling)
GSH + Pantethine => Oxidized glutathione + Pantetheine (rxn38698; gapfilling)
NADPH + Oxidized-ferredoxins => NADP + H+ + Reduced-ferredoxins (rxn38837; gapfilling)
NADPH + O2 + H+ + DL-CARNITINE => H2O + NADP + (CH3)3N + D,L-malic semialdehyde (rxn38848; gapfilling)
NADH + O2 + H+ + DL-CARNITINE => H2O + NAD + (CH3)3N + D,L-malic semialdehyde (rxn38849; gapfilling)
H2O + dGTP => PPi + AMP + H+ (rxn38853; gapfilling)
H2O + ATP => PPi + 2 H+ + cGMP (rxn38854; gapfilling)
H2O + ATP => PPi + H+ + dGMP (rxn38855; gapfilling)
H2O + dGTP <=> ADP + Phosphate + H+ (rxn38902; gapfilling)
H2O + ATP => Phosphate + H+ + dGDP (rxn38903; gapfilling)
2 H+ + coenzyme-Q7 <=> ubiquinol(7) (rxn38982; gapfilling)
Succinate + coenzyme-Q7 <=> Fumarate + ubiquinol(7) (rxn38991; gapfilling)
2 H2O + H+ + alpha-Aminopropiononitrile <=> NH3 + L-Alanine (rxn39086; gapfilling)
O-Succinyl-L-homoserine + Thioether <=> Succinate + Homocysteine (rxn39103; gapfilling)
2 GTP + H+ <=> PPi + GppppG (rxn00009; conditional)
2 Glucose-1-phosphate <=> D-Glucose + D-glucose-1,6-biphosphate (rxn00013; conditional)
H2O2 + 2 Cytochrome c2+ <=> 2 H2O + 2 Cytochrome c3+ (rxn00014; conditional)
  requires: cytochrome-c peroxidase (EC 1.11.1.5)
2 NAD + 2 Hydroxylamine <=> 2 NADH + 2 H+ + Hyponitrite (rxn00017; conditional)
2 Cytochrome c3+ + 2 H2S2O3 <=> 2 Cytochrome c2+ + Tetrathionate (rxn00023; conditional)
2 Propanal <=> Propioin (rxn00030; conditional)
  requires: propioin synthase (EC 4.1.2.35)
O2 + 2 Choline <=> 2 H2O + 2 Betaine aldehyde (rxn00032; gapfilling)
O2 + 2 Inosine <=> 2 H2O + 2 5'-Oxoinosine (rxn00042; conditional)
  requires: nucleoside oxidase (EC 1.1.3.28)
O2 + 2 Catechol <=> 2 H2O + 2 1,2-Benzoquinone (rxn00043; conditional)
  requires: catechol oxidase (EC 1.10.3.1) OR monophenol monooxygenase (EC 1.14.18.1)
H2O + N-(6-Aminohexanoyl)-6-aminohexanoate <=> 2 Epsilcapramine (rxn00044; conditional)
2 1-O-Sinapoyl-beta-D-glucose <=> D-Glucose + 1,2-Bis-O-sinapoyl-beta-D-glucoside (rxn00046; conditional)
4-(4-Deoxy-beta-D-gluc-4-enuronosyl)-D-galacturonate <=> 2 5-Dehydro-4-deoxy-D-glucuronate (rxn00047; gapfilling)
O2 + 2 Prostaglandin H2 <=> 2 PGG2 (rxn00053; gapfilling)
3 O2 + 4 Catechol <=> 6 H2O + 2 Dibenzo[1,4]dioxin-2,3-dione (rxn00057; conditional)
  requires: catechol oxidase (dimerizing) (EC 1.1.3.14) OR catechol oxidase (EC 1.10.3.1)
NAD + H+ + 2 Fe+2 <=> NADH + 2 Fe+3 (rxn00068; conditional)
ATP + (6S)-6-beta-Hydroxy-1,4,5,6-tetrahydronicotinamide-adenine dinucleotide <=> NADH + ADP + Phosphate + H+ (rxn00099; conditional)
H2O + Triphosphate <=> Phosphate + PPi + H+ (rxn00106; conditional)
AMP + UTP <=> ADP + UDP (rxn00118; conditional)
H2O + Phosphoenolpyruvate <=> Phosphate + Pyruvate (rxn00153; conditional)
NADP + CoA + Pyruvate <=> NADPH + CO2 + Acetyl-CoA (rxn00155; conditional)
ATP + L-Glutamate <=> ADP + alpha-D-Glutamyl phosphate (rxn00180; gapfilling)
ATP + L-Glutamate <=> ADP + L-Glutamyl 1-phosphate (rxn00181; conditional)
H2O + O2 + L-Glutamate <=> NH3 + 2-Oxoglutarate + H2O2 (rxn00185; conditional)
NADP + CoA + 2-Oxoglutarate <=> NADPH + CO2 + Succinyl-CoA (rxn00197; conditional)
  requires: oxoglutarate dehydrogenase (NADP+) (EC 1.2.1.52)
2-Oxoglutarate + H+ => CO2 + 4-Oxobutanoate (rxn00203; conditional)
CO2 + H2O2 + H+ <=> H2O + O2 + CO (rxn00207; conditional)
  requires: carbon-monoxide dehydrogenase (cytochrome b-561) (EC 1.2.2.4)
NAD + D-Glucose <=> NADH + H+ + Gluconolactone (rxn00217; conditional)
  requires: glucose 1-dehydrogenase (NAD+) (EC 1.1.1.118) OR aldose 1-dehydrogenase (EC 1.1.1.121)
NADP + D-Glucose <=> NADPH + H+ + D-Glucono-1,4-lactone (rxn00218; conditional)
  requires: glucose 1-dehydrogenase (NADP+) (EC 1.1.1.119)
O2 + D-Glucose <=> H2O2 + 2-Dehydro-D-glucose (rxn00219; conditional)
  requires: pyranose oxidase (EC 1.1.3.10)
H2O + D-glucose-6-phosphate <=> Phosphate + D-Glucose (rxn00220; conditional)
  requires: sugar-terminal-phosphatase (EC 3.1.3.58) OR glucose-6-phosphatase (EC 3.1.3.9)
H2O + Acetylpyruvate <=> Pyruvate + Acetate + H+ (rxn00233; conditional)
  requires: acetylpyruvate hydrolase (EC 3.7.1.6)
H2O + 6-Acetyl-D-glucose <=> D-Glucose + Acetate + H+ (rxn00235; conditional)
H2O + GDP-glucose <=> D-Glucose + GDP + H+ (rxn00243; conditional)
H2O + Oxaloacetate <=> Acetate + H+ + Oxalate (rxn00244; conditional)
O2 + L-Malate <=> H2O2 + Oxaloacetate (rxn00264; conditional)
  requires: malate oxidase (EC 1.1.3.3)
Oxaloacetate <=> enol-Oxaloacetate (rxn00266; conditional)
Acetyl-CoA + Glycine <=> CoA + 2-Amino-acetoacetate (rxn00273; gapfilling)
Oxaloacetate + Glycine <=> Glyoxalate + L-Aspartate (rxn00276; conditional)
Acetyl-CoA + L-Alanine <=> CoA + 2-Amino-4-oxopentanoate (rxn00281; gapfilling)
NAD + Succinate <=> NADH + H+ + Fumarate (rxn00284; conditional)
H2O + Succinyl-CoA <=> CoA + Succinate + H+ (rxn00287; conditional)
Pyruvate + L-Lysine <=> L-Alanine + Allysine (rxn00315; conditional)
2-Oxoglutarate + L-Lysine <=> L-Glutamate + Allysine (rxn00317; conditional)
L-Lysine <=> NH3 + L-Pipecolate (rxn00319; gapfilling)
H2O + L-Lysine 1,6-lactam <=> L-Lysine (rxn00323; conditional)
ATP + NH3 + L-Aspartate <=> ADP + Phosphate + H+ + L-Asparagine (rxn00339; conditional)
UDP-N-acetylglucosamine + UDP-galactose <=> H+ + UMP + UDP-N-acetyl-6-(D-galactose-1-phospho)-D-glucosamine (rxn00357; conditional)
Glucose-1-phosphate + Riboflavin <=> D-Glucose + FMN (rxn00393; conditional)
NAD + L-Arginine <=> H+ + Nicotinamide + N(omega)-(ADP-D-ribosyl)-L-arginine (rxn00397; gapfilling)
H2O + O2 + L-Arginine <=> NH3 + H2O2 + 2-Oxoarginine (rxn00398; gapfilling)
NADPH + 3 O2 + 2 L-Arginine <=> 2 H2O + NADP + H+ + 2 Citrulline + 2 NO (rxn00399; gapfilling)
Pyruvate + CTP <=> Phosphoenolpyruvate + H+ + CDP (rxn00411; conditional)
CTP <=> PPi + 3',5'-Cyclic CMP (rxn00413; conditional)
  requires: cytidylate cyclase (EC 4.6.1.6)
ATP + L-Serine + H+ <=> PPi + (L-Seryl)adenylate (rxn00418; gapfilling)
H2O + NAD + L-Serine <=> NADH + NH3 + H+ + Hydroxypyruvate (rxn00419; conditional)
PPi + L-Serine <=> Phosphate + H+ + phosphoserine (rxn00421; conditional)
H2O2 + Methanol <=> 2 H2O + Formaldehyde (rxn00427; conditional)
  requires: catalase (EC 1.11.1.6) OR peroxidase (EC 1.11.1.7)
2-Oxoglutarate + TPP + H+ <=> CO2 + Succinatesemialdehyde-thiamindiphosphateanion (rxn00442; gapfilling)
S-Adenosyl-L-methionine + L-Methionine <=> S-Adenosyl-homocysteine + S-Methyl-L-methionine (rxn00451; conditional)
MTTL + O-Acetyl-L-homoserine <=> Acetate + L-Methionine + H+ (rxn00453; conditional)
Glyoxalate + L-Methionine <=> Glycine + 4-methylthio 2-oxobutyrate (rxn00454; conditional)
L-Methionine <=> D-Methionine (rxn00457; conditional)